Decrease, androgen receptor activation leads to Impaired inguinoscrotal testicular descent phase
Key event relationship 1937, AOP-Wiki
Upstream event: Decrease, androgen receptor activation
Downstream event: Impaired inguinoscrotal testicular descent phase

Part of:
- Inhibition of 17α-hydrolase/C 10,20-lyase (Cyp17A1) activity leads to birth reproductive defects (cryptorchidism) in male (mammals) (AOP 288)